Cyazofamid: biotransformation pathway (enviPath, EAWAG-SOIL)

Cyazofamid was rapidly degraded in aerobic soil with a half-life between 3 and 5 days and the hydrolysis product CCIM was identified. Cyazofamid is moderately mineralized to carbon dioxide with around 10-15% after 45 days. Because most of the compounds were detected in low amounts at the end of the experiments both mineralization and bound residues are not expected to significantly increase over longer incubation periods. The major product CCIM was degraded further with a half-life between 1-21 days. The two minor products CCIM-AM and CTCA were formed. While CCIM-AM was degraded moderately with a half-life between 2 and 70 days, the other minor compound, CTCA, degraded quit slowly with a half-life between 140 and 340 days.